2,2',3',4,4',5-hexachlorobiphenyl (part 17 of 17)
Mus musculus, Comparative Toxicogenomics Database, MeSH C029790

- [2,4,4'-trichlorobiphenyl co-treated with 2,5,2',5'-tetrachlorobiphenyl co-treated with 2,4,5,2',5'-pentachlorobiphenyl co-treated with 2,2',3',4,4',5-hexachlorobiphenyl co-treated with 2,4,5,2',4',5'-hexachlorobiphenyl co-treated with PCB 180] results in decreased expression of USH1C mRNA (PMID 25510870)
- [2,4,4'-trichlorobiphenyl co-treated with 2,5,2',5'-tetrachlorobiphenyl co-treated with 2,4,5,2',5'-pentachlorobiphenyl co-treated with 2,2',3',4,4',5-hexachlorobiphenyl co-treated with 2,4,5,2',4',5'-hexachlorobiphenyl co-treated with PCB 180] results in decreased expression of USP17LA mRNA (PMID 25510870)
- [2,4,4'-trichlorobiphenyl co-treated with 2,5,2',5'-tetrachlorobiphenyl co-treated with 2,4,5,2',5'-pentachlorobiphenyl co-treated with 2,2',3',4,4',5-hexachlorobiphenyl co-treated with 2,4,5,2',4',5'-hexachlorobiphenyl co-treated with PCB 180] results in decreased expression of USP31 mRNA (PMID 25510870)
- [2,4,4'-trichlorobiphenyl co-treated with 2,5,2',5'-tetrachlorobiphenyl co-treated with 2,4,5,2',5'-pentachlorobiphenyl co-treated with 2,2',3',4,4',5-hexachlorobiphenyl co-treated with 2,4,5,2',4',5'-hexachlorobiphenyl co-treated with PCB 180] results in increased expression of USP43 mRNA (PMID 25510870)
- [2,4,4'-trichlorobiphenyl co-treated with 2,5,2',5'-tetrachlorobiphenyl co-treated with 2,4,5,2',5'-pentachlorobiphenyl co-treated with 2,2',3',4,4',5-hexachlorobiphenyl co-treated with 2,4,5,2',4',5'-hexachlorobiphenyl co-treated with PCB 180] results in increased expression of USP44 mRNA (PMID 25510870)
- [2,4,4'-trichlorobiphenyl co-treated with 2,5,2',5'-tetrachlorobiphenyl co-treated with 2,4,5,2',5'-pentachlorobiphenyl co-treated with 2,2',3',4,4',5-hexachlorobiphenyl co-treated with 2,4,5,2',4',5'-hexachlorobiphenyl co-treated with PCB 180] results in increased expression of USP49 mRNA (PMID 25510870)
- [2,4,4'-trichlorobiphenyl co-treated with 2,5,2',5'-tetrachlorobiphenyl co-treated with 2,4,5,2',5'-pentachlorobiphenyl co-treated with 2,2',3',4,4',5-hexachlorobiphenyl co-treated with 2,4,5,2',4',5'-hexachlorobiphenyl co-treated with PCB 180] results in decreased expression of UTS2 mRNA (PMID 25510870)
- [2,4,4'-trichlorobiphenyl co-treated with 2,5,2',5'-tetrachlorobiphenyl co-treated with 2,4,5,2',5'-pentachlorobiphenyl co-treated with 2,2',3',4,4',5-hexachlorobiphenyl co-treated with 2,4,5,2',4',5'-hexachlorobiphenyl co-treated with PCB 180] results in decreased expression of UTS2B mRNA (PMID 25510870)
- [2,4,4'-trichlorobiphenyl co-treated with 2,5,2',5'-tetrachlorobiphenyl co-treated with 2,4,5,2',5'-pentachlorobiphenyl co-treated with 2,2',3',4,4',5-hexachlorobiphenyl co-treated with 2,4,5,2',4',5'-hexachlorobiphenyl co-treated with PCB 180] results in decreased expression of UXS1 mRNA (PMID 25510870)
- [2,4,4'-trichlorobiphenyl co-treated with 2,5,2',5'-tetrachlorobiphenyl co-treated with 2,4,5,2',5'-pentachlorobiphenyl co-treated with 2,2',3',4,4',5-hexachlorobiphenyl co-treated with 2,4,5,2',4',5'-hexachlorobiphenyl co-treated with PCB 180] results in decreased expression of V1RA8 mRNA (PMID 25510870)
- [2,4,4'-trichlorobiphenyl co-treated with 2,5,2',5'-tetrachlorobiphenyl co-treated with 2,4,5,2',5'-pentachlorobiphenyl co-treated with 2,2',3',4,4',5-hexachlorobiphenyl co-treated with 2,4,5,2',4',5'-hexachlorobiphenyl co-treated with PCB 180] results in decreased expression of VAMP1 mRNA (PMID 25510870)
- [2,4,4'-trichlorobiphenyl co-treated with 2,5,2',5'-tetrachlorobiphenyl co-treated with 2,4,5,2',5'-pentachlorobiphenyl co-treated with 2,2',3',4,4',5-hexachlorobiphenyl co-treated with 2,4,5,2',4',5'-hexachlorobiphenyl co-treated with PCB 180] results in increased expression of VEGFD mRNA (PMID 25510870)
- [2,4,4'-trichlorobiphenyl co-treated with 2,5,2',5'-tetrachlorobiphenyl co-treated with 2,4,5,2',5'-pentachlorobiphenyl co-treated with 2,2',3',4,4',5-hexachlorobiphenyl co-treated with 2,4,5,2',4',5'-hexachlorobiphenyl co-treated with PCB 180] results in increased expression of VIPR1 mRNA (PMID 25510870)
- [2,4,4'-trichlorobiphenyl co-treated with 2,5,2',5'-tetrachlorobiphenyl co-treated with 2,4,5,2',5'-pentachlorobiphenyl co-treated with 2,2',3',4,4',5-hexachlorobiphenyl co-treated with 2,4,5,2',4',5'-hexachlorobiphenyl co-treated with PCB 180] results in decreased expression of VMN1R206 mRNA (PMID 25510870)
- [2,4,4'-trichlorobiphenyl co-treated with 2,5,2',5'-tetrachlorobiphenyl co-treated with 2,4,5,2',5'-pentachlorobiphenyl co-treated with 2,2',3',4,4',5-hexachlorobiphenyl co-treated with 2,4,5,2',4',5'-hexachlorobiphenyl co-treated with PCB 180] results in decreased expression of VMN1R231 mRNA (PMID 25510870)
- [2,4,4'-trichlorobiphenyl co-treated with 2,5,2',5'-tetrachlorobiphenyl co-treated with 2,4,5,2',5'-pentachlorobiphenyl co-treated with 2,2',3',4,4',5-hexachlorobiphenyl co-treated with 2,4,5,2',4',5'-hexachlorobiphenyl co-treated with PCB 180] results in decreased expression of VMN1R65 mRNA (PMID 25510870)
- [2,4,4'-trichlorobiphenyl co-treated with 2,5,2',5'-tetrachlorobiphenyl co-treated with 2,4,5,2',5'-pentachlorobiphenyl co-treated with 2,2',3',4,4',5-hexachlorobiphenyl co-treated with 2,4,5,2',4',5'-hexachlorobiphenyl co-treated with PCB 180] results in increased expression of VMN2R121 mRNA (PMID 25510870)
- [2,4,4'-trichlorobiphenyl co-treated with 2,5,2',5'-tetrachlorobiphenyl co-treated with 2,4,5,2',5'-pentachlorobiphenyl co-treated with 2,2',3',4,4',5-hexachlorobiphenyl co-treated with 2,4,5,2',4',5'-hexachlorobiphenyl co-treated with PCB 180] results in increased expression of VMN2R123 mRNA (PMID 25510870)
- [2,4,4'-trichlorobiphenyl co-treated with 2,5,2',5'-tetrachlorobiphenyl co-treated with 2,4,5,2',5'-pentachlorobiphenyl co-treated with 2,2',3',4,4',5-hexachlorobiphenyl co-treated with 2,4,5,2',4',5'-hexachlorobiphenyl co-treated with PCB 180] results in decreased expression of VMN2R28 mRNA (PMID 25510870)
- [2,4,4'-trichlorobiphenyl co-treated with 2,5,2',5'-tetrachlorobiphenyl co-treated with 2,4,5,2',5'-pentachlorobiphenyl co-treated with 2,2',3',4,4',5-hexachlorobiphenyl co-treated with 2,4,5,2',4',5'-hexachlorobiphenyl co-treated with PCB 180] results in increased expression of VMN2R85 mRNA (PMID 25510870)
- [2,4,4'-trichlorobiphenyl co-treated with 2,5,2',5'-tetrachlorobiphenyl co-treated with 2,4,5,2',5'-pentachlorobiphenyl co-treated with 2,2',3',4,4',5-hexachlorobiphenyl co-treated with 2,4,5,2',4',5'-hexachlorobiphenyl co-treated with PCB 180] results in increased expression of VMN2R86 mRNA (PMID 25510870)
- [2,4,4'-trichlorobiphenyl co-treated with 2,5,2',5'-tetrachlorobiphenyl co-treated with 2,4,5,2',5'-pentachlorobiphenyl co-treated with 2,2',3',4,4',5-hexachlorobiphenyl co-treated with 2,4,5,2',4',5'-hexachlorobiphenyl co-treated with PCB 180] results in increased expression of VMN2R89 mRNA (PMID 25510870)
- [2,4,4'-trichlorobiphenyl co-treated with 2,5,2',5'-tetrachlorobiphenyl co-treated with 2,4,5,2',5'-pentachlorobiphenyl co-treated with 2,2',3',4,4',5-hexachlorobiphenyl co-treated with 2,4,5,2',4',5'-hexachlorobiphenyl co-treated with PCB 180] results in increased expression of VSIG10 mRNA (PMID 25510870)
- [2,4,4'-trichlorobiphenyl co-treated with 2,5,2',5'-tetrachlorobiphenyl co-treated with 2,4,5,2',5'-pentachlorobiphenyl co-treated with 2,2',3',4,4',5-hexachlorobiphenyl co-treated with 2,4,5,2',4',5'-hexachlorobiphenyl co-treated with PCB 180] results in decreased expression of VSTM2L mRNA (PMID 25510870)
- [2,4,4'-trichlorobiphenyl co-treated with 2,5,2',5'-tetrachlorobiphenyl co-treated with 2,4,5,2',5'-pentachlorobiphenyl co-treated with 2,2',3',4,4',5-hexachlorobiphenyl co-treated with 2,4,5,2',4',5'-hexachlorobiphenyl co-treated with PCB 180] results in decreased expression of VTCN1 mRNA (PMID 25510870)
- [2,4,4'-trichlorobiphenyl co-treated with 2,5,2',5'-tetrachlorobiphenyl co-treated with 2,4,5,2',5'-pentachlorobiphenyl co-treated with 2,2',3',4,4',5-hexachlorobiphenyl co-treated with 2,4,5,2',4',5'-hexachlorobiphenyl co-treated with PCB 180] results in decreased expression of VWC2L mRNA (PMID 25510870)
- [2,4,4'-trichlorobiphenyl co-treated with 2,5,2',5'-tetrachlorobiphenyl co-treated with 2,4,5,2',5'-pentachlorobiphenyl co-treated with 2,2',3',4,4',5-hexachlorobiphenyl co-treated with 2,4,5,2',4',5'-hexachlorobiphenyl co-treated with PCB 180] results in decreased expression of WASF3 mRNA (PMID 25510870)
- [2,4,4'-trichlorobiphenyl co-treated with 2,5,2',5'-tetrachlorobiphenyl co-treated with 2,4,5,2',5'-pentachlorobiphenyl co-treated with 2,2',3',4,4',5-hexachlorobiphenyl co-treated with 2,4,5,2',4',5'-hexachlorobiphenyl co-treated with PCB 180] results in decreased expression of WDR41 mRNA (PMID 25510870)
- [2,4,4'-trichlorobiphenyl co-treated with 2,5,2',5'-tetrachlorobiphenyl co-treated with 2,4,5,2',5'-pentachlorobiphenyl co-treated with 2,2',3',4,4',5-hexachlorobiphenyl co-treated with 2,4,5,2',4',5'-hexachlorobiphenyl co-treated with PCB 180] results in increased expression of WDR45B mRNA (PMID 25510870)
- [2,4,4'-trichlorobiphenyl co-treated with 2,5,2',5'-tetrachlorobiphenyl co-treated with 2,4,5,2',5'-pentachlorobiphenyl co-treated with 2,2',3',4,4',5-hexachlorobiphenyl co-treated with 2,4,5,2',4',5'-hexachlorobiphenyl co-treated with PCB 180] results in decreased expression of WDR72 mRNA (PMID 25510870)
- [2,4,4'-trichlorobiphenyl co-treated with 2,5,2',5'-tetrachlorobiphenyl co-treated with 2,4,5,2',5'-pentachlorobiphenyl co-treated with 2,2',3',4,4',5-hexachlorobiphenyl co-treated with 2,4,5,2',4',5'-hexachlorobiphenyl co-treated with PCB 180] results in increased expression of WDR95 mRNA (PMID 25510870)
- [2,4,4'-trichlorobiphenyl co-treated with 2,5,2',5'-tetrachlorobiphenyl co-treated with 2,4,5,2',5'-pentachlorobiphenyl co-treated with 2,2',3',4,4',5-hexachlorobiphenyl co-treated with 2,4,5,2',4',5'-hexachlorobiphenyl co-treated with PCB 180] results in decreased expression of WFDC2 mRNA (PMID 25510870)
- [2,4,4'-trichlorobiphenyl co-treated with 2,5,2',5'-tetrachlorobiphenyl co-treated with 2,4,5,2',5'-pentachlorobiphenyl co-treated with 2,2',3',4,4',5-hexachlorobiphenyl co-treated with 2,4,5,2',4',5'-hexachlorobiphenyl co-treated with PCB 180] results in decreased expression of WNT2B mRNA (PMID 25510870)
- [2,4,4'-trichlorobiphenyl co-treated with 2,5,2',5'-tetrachlorobiphenyl co-treated with 2,4,5,2',5'-pentachlorobiphenyl co-treated with 2,2',3',4,4',5-hexachlorobiphenyl co-treated with 2,4,5,2',4',5'-hexachlorobiphenyl co-treated with PCB 180] results in decreased expression of WNT8B mRNA (PMID 25510870)
- [2,4,4'-trichlorobiphenyl co-treated with 2,5,2',5'-tetrachlorobiphenyl co-treated with 2,4,5,2',5'-pentachlorobiphenyl co-treated with 2,2',3',4,4',5-hexachlorobiphenyl co-treated with 2,4,5,2',4',5'-hexachlorobiphenyl co-treated with PCB 180] results in increased expression of WWOX mRNA (PMID 25510870)
- [2,4,4'-trichlorobiphenyl co-treated with 2,5,2',5'-tetrachlorobiphenyl co-treated with 2,4,5,2',5'-pentachlorobiphenyl co-treated with 2,2',3',4,4',5-hexachlorobiphenyl co-treated with 2,4,5,2',4',5'-hexachlorobiphenyl co-treated with PCB 180] results in decreased expression of XCR1 mRNA (PMID 25510870)
- [2,4,4'-trichlorobiphenyl co-treated with 2,5,2',5'-tetrachlorobiphenyl co-treated with 2,4,5,2',5'-pentachlorobiphenyl co-treated with 2,2',3',4,4',5-hexachlorobiphenyl co-treated with 2,4,5,2',4',5'-hexachlorobiphenyl co-treated with PCB 180] results in decreased expression of XK mRNA (PMID 25510870)
- [2,4,4'-trichlorobiphenyl co-treated with 2,5,2',5'-tetrachlorobiphenyl co-treated with 2,4,5,2',5'-pentachlorobiphenyl co-treated with 2,2',3',4,4',5-hexachlorobiphenyl co-treated with 2,4,5,2',4',5'-hexachlorobiphenyl co-treated with PCB 180] results in increased expression of XKR7 mRNA (PMID 25510870)
- [2,4,4'-trichlorobiphenyl co-treated with 2,5,2',5'-tetrachlorobiphenyl co-treated with 2,4,5,2',5'-pentachlorobiphenyl co-treated with 2,2',3',4,4',5-hexachlorobiphenyl co-treated with 2,4,5,2',4',5'-hexachlorobiphenyl co-treated with PCB 180] results in increased expression of XPO7 mRNA (PMID 25510870)
- [2,4,4'-trichlorobiphenyl co-treated with 2,5,2',5'-tetrachlorobiphenyl co-treated with 2,4,5,2',5'-pentachlorobiphenyl co-treated with 2,2',3',4,4',5-hexachlorobiphenyl co-treated with 2,4,5,2',4',5'-hexachlorobiphenyl co-treated with PCB 180] results in increased expression of YPEL1 mRNA (PMID 25510870)
- [2,4,4'-trichlorobiphenyl co-treated with 2,5,2',5'-tetrachlorobiphenyl co-treated with 2,4,5,2',5'-pentachlorobiphenyl co-treated with 2,2',3',4,4',5-hexachlorobiphenyl co-treated with 2,4,5,2',4',5'-hexachlorobiphenyl co-treated with PCB 180] results in increased expression of ZBTB10 mRNA (PMID 25510870)
- [2,4,4'-trichlorobiphenyl co-treated with 2,5,2',5'-tetrachlorobiphenyl co-treated with 2,4,5,2',5'-pentachlorobiphenyl co-treated with 2,2',3',4,4',5-hexachlorobiphenyl co-treated with 2,4,5,2',4',5'-hexachlorobiphenyl co-treated with PCB 180] results in increased expression of ZBTB20 mRNA (PMID 25510870)
- [2,4,4'-trichlorobiphenyl co-treated with 2,5,2',5'-tetrachlorobiphenyl co-treated with 2,4,5,2',5'-pentachlorobiphenyl co-treated with 2,2',3',4,4',5-hexachlorobiphenyl co-treated with 2,4,5,2',4',5'-hexachlorobiphenyl co-treated with PCB 180] results in increased expression of ZBTB39 mRNA (PMID 25510870)
- [2,4,4'-trichlorobiphenyl co-treated with 2,5,2',5'-tetrachlorobiphenyl co-treated with 2,4,5,2',5'-pentachlorobiphenyl co-treated with 2,2',3',4,4',5-hexachlorobiphenyl co-treated with 2,4,5,2',4',5'-hexachlorobiphenyl co-treated with PCB 180] results in decreased expression of ZBTB49 mRNA (PMID 25510870)
- [2,4,4'-trichlorobiphenyl co-treated with 2,5,2',5'-tetrachlorobiphenyl co-treated with 2,4,5,2',5'-pentachlorobiphenyl co-treated with 2,2',3',4,4',5-hexachlorobiphenyl co-treated with 2,4,5,2',4',5'-hexachlorobiphenyl co-treated with PCB 180] results in decreased expression of ZBTB7B mRNA (PMID 25510870)
- [2,4,4'-trichlorobiphenyl co-treated with 2,5,2',5'-tetrachlorobiphenyl co-treated with 2,4,5,2',5'-pentachlorobiphenyl co-treated with 2,2',3',4,4',5-hexachlorobiphenyl co-treated with 2,4,5,2',4',5'-hexachlorobiphenyl co-treated with PCB 180] results in decreased expression of ZCCHC13 mRNA (PMID 25510870)
- [2,4,4'-trichlorobiphenyl co-treated with 2,5,2',5'-tetrachlorobiphenyl co-treated with 2,4,5,2',5'-pentachlorobiphenyl co-treated with 2,2',3',4,4',5-hexachlorobiphenyl co-treated with 2,4,5,2',4',5'-hexachlorobiphenyl co-treated with PCB 180] results in increased expression of ZEB1 mRNA (PMID 25510870)
- [2,4,4'-trichlorobiphenyl co-treated with 2,5,2',5'-tetrachlorobiphenyl co-treated with 2,4,5,2',5'-pentachlorobiphenyl co-treated with 2,2',3',4,4',5-hexachlorobiphenyl co-treated with 2,4,5,2',4',5'-hexachlorobiphenyl co-treated with PCB 180] results in increased expression of ZFHX4 mRNA (PMID 25510870)
- [2,4,4'-trichlorobiphenyl co-treated with 2,5,2',5'-tetrachlorobiphenyl co-treated with 2,4,5,2',5'-pentachlorobiphenyl co-treated with 2,2',3',4,4',5-hexachlorobiphenyl co-treated with 2,4,5,2',4',5'-hexachlorobiphenyl co-treated with PCB 180] results in increased expression of ZFP157 mRNA (PMID 25510870)
- [2,4,4'-trichlorobiphenyl co-treated with 2,5,2',5'-tetrachlorobiphenyl co-treated with 2,4,5,2',5'-pentachlorobiphenyl co-treated with 2,2',3',4,4',5-hexachlorobiphenyl co-treated with 2,4,5,2',4',5'-hexachlorobiphenyl co-treated with PCB 180] results in increased expression of ZFP182 mRNA (PMID 25510870)
- [2,4,4'-trichlorobiphenyl co-treated with 2,5,2',5'-tetrachlorobiphenyl co-treated with 2,4,5,2',5'-pentachlorobiphenyl co-treated with 2,2',3',4,4',5-hexachlorobiphenyl co-treated with 2,4,5,2',4',5'-hexachlorobiphenyl co-treated with PCB 180] results in increased expression of ZFP184 mRNA (PMID 25510870)
- [2,4,4'-trichlorobiphenyl co-treated with 2,5,2',5'-tetrachlorobiphenyl co-treated with 2,4,5,2',5'-pentachlorobiphenyl co-treated with 2,2',3',4,4',5-hexachlorobiphenyl co-treated with 2,4,5,2',4',5'-hexachlorobiphenyl co-treated with PCB 180] results in decreased expression of ZFP282 mRNA (PMID 25510870)
- [2,4,4'-trichlorobiphenyl co-treated with 2,5,2',5'-tetrachlorobiphenyl co-treated with 2,4,5,2',5'-pentachlorobiphenyl co-treated with 2,2',3',4,4',5-hexachlorobiphenyl co-treated with 2,4,5,2',4',5'-hexachlorobiphenyl co-treated with PCB 180] results in increased expression of ZFP366 mRNA (PMID 25510870)
- [2,4,4'-trichlorobiphenyl co-treated with 2,5,2',5'-tetrachlorobiphenyl co-treated with 2,4,5,2',5'-pentachlorobiphenyl co-treated with 2,2',3',4,4',5-hexachlorobiphenyl co-treated with 2,4,5,2',4',5'-hexachlorobiphenyl co-treated with PCB 180] results in decreased expression of ZFP367 mRNA (PMID 25510870)
- [2,4,4'-trichlorobiphenyl co-treated with 2,5,2',5'-tetrachlorobiphenyl co-treated with 2,4,5,2',5'-pentachlorobiphenyl co-treated with 2,2',3',4,4',5-hexachlorobiphenyl co-treated with 2,4,5,2',4',5'-hexachlorobiphenyl co-treated with PCB 180] results in increased expression of ZFP369 mRNA (PMID 25510870)
- [2,4,4'-trichlorobiphenyl co-treated with 2,5,2',5'-tetrachlorobiphenyl co-treated with 2,4,5,2',5'-pentachlorobiphenyl co-treated with 2,2',3',4,4',5-hexachlorobiphenyl co-treated with 2,4,5,2',4',5'-hexachlorobiphenyl co-treated with PCB 180] results in decreased expression of ZFP36L3 mRNA (PMID 25510870)
- [2,4,4'-trichlorobiphenyl co-treated with 2,5,2',5'-tetrachlorobiphenyl co-treated with 2,4,5,2',5'-pentachlorobiphenyl co-treated with 2,2',3',4,4',5-hexachlorobiphenyl co-treated with 2,4,5,2',4',5'-hexachlorobiphenyl co-treated with PCB 180] results in decreased expression of ZFP385C mRNA (PMID 25510870)
- [2,4,4'-trichlorobiphenyl co-treated with 2,5,2',5'-tetrachlorobiphenyl co-treated with 2,4,5,2',5'-pentachlorobiphenyl co-treated with 2,2',3',4,4',5-hexachlorobiphenyl co-treated with 2,4,5,2',4',5'-hexachlorobiphenyl co-treated with PCB 180] results in increased expression of ZFP397 mRNA (PMID 25510870)
- [2,4,4'-trichlorobiphenyl co-treated with 2,5,2',5'-tetrachlorobiphenyl co-treated with 2,4,5,2',5'-pentachlorobiphenyl co-treated with 2,2',3',4,4',5-hexachlorobiphenyl co-treated with 2,4,5,2',4',5'-hexachlorobiphenyl co-treated with PCB 180] results in decreased expression of ZFP42 mRNA (PMID 25510870)
- [2,4,4'-trichlorobiphenyl co-treated with 2,5,2',5'-tetrachlorobiphenyl co-treated with 2,4,5,2',5'-pentachlorobiphenyl co-treated with 2,2',3',4,4',5-hexachlorobiphenyl co-treated with 2,4,5,2',4',5'-hexachlorobiphenyl co-treated with PCB 180] results in increased expression of ZFP422 mRNA (PMID 25510870)
- [2,4,4'-trichlorobiphenyl co-treated with 2,5,2',5'-tetrachlorobiphenyl co-treated with 2,4,5,2',5'-pentachlorobiphenyl co-treated with 2,2',3',4,4',5-hexachlorobiphenyl co-treated with 2,4,5,2',4',5'-hexachlorobiphenyl co-treated with PCB 180] results in decreased expression of ZFP459 mRNA (PMID 25510870)
- [2,4,4'-trichlorobiphenyl co-treated with 2,5,2',5'-tetrachlorobiphenyl co-treated with 2,4,5,2',5'-pentachlorobiphenyl co-treated with 2,2',3',4,4',5-hexachlorobiphenyl co-treated with 2,4,5,2',4',5'-hexachlorobiphenyl co-treated with PCB 180] results in decreased expression of ZFP467 mRNA (PMID 25510870)
- [2,4,4'-trichlorobiphenyl co-treated with 2,5,2',5'-tetrachlorobiphenyl co-treated with 2,4,5,2',5'-pentachlorobiphenyl co-treated with 2,2',3',4,4',5-hexachlorobiphenyl co-treated with 2,4,5,2',4',5'-hexachlorobiphenyl co-treated with PCB 180] results in increased expression of ZFP473 mRNA (PMID 25510870)
- [2,4,4'-trichlorobiphenyl co-treated with 2,5,2',5'-tetrachlorobiphenyl co-treated with 2,4,5,2',5'-pentachlorobiphenyl co-treated with 2,2',3',4,4',5-hexachlorobiphenyl co-treated with 2,4,5,2',4',5'-hexachlorobiphenyl co-treated with PCB 180] results in increased expression of ZFP523 mRNA (PMID 25510870)
- [2,4,4'-trichlorobiphenyl co-treated with 2,5,2',5'-tetrachlorobiphenyl co-treated with 2,4,5,2',5'-pentachlorobiphenyl co-treated with 2,2',3',4,4',5-hexachlorobiphenyl co-treated with 2,4,5,2',4',5'-hexachlorobiphenyl co-treated with PCB 180] results in increased expression of ZFP526 mRNA (PMID 25510870)
- [2,4,4'-trichlorobiphenyl co-treated with 2,5,2',5'-tetrachlorobiphenyl co-treated with 2,4,5,2',5'-pentachlorobiphenyl co-treated with 2,2',3',4,4',5-hexachlorobiphenyl co-treated with 2,4,5,2',4',5'-hexachlorobiphenyl co-treated with PCB 180] results in increased expression of ZFP57 mRNA (PMID 25510870)
- [2,4,4'-trichlorobiphenyl co-treated with 2,5,2',5'-tetrachlorobiphenyl co-treated with 2,4,5,2',5'-pentachlorobiphenyl co-treated with 2,2',3',4,4',5-hexachlorobiphenyl co-treated with 2,4,5,2',4',5'-hexachlorobiphenyl co-treated with PCB 180] results in increased expression of ZFP606 mRNA (PMID 25510870)
- [2,4,4'-trichlorobiphenyl co-treated with 2,5,2',5'-tetrachlorobiphenyl co-treated with 2,4,5,2',5'-pentachlorobiphenyl co-treated with 2,2',3',4,4',5-hexachlorobiphenyl co-treated with 2,4,5,2',4',5'-hexachlorobiphenyl co-treated with PCB 180] results in increased expression of ZFP646 mRNA (PMID 25510870)
- [2,4,4'-trichlorobiphenyl co-treated with 2,5,2',5'-tetrachlorobiphenyl co-treated with 2,4,5,2',5'-pentachlorobiphenyl co-treated with 2,2',3',4,4',5-hexachlorobiphenyl co-treated with 2,4,5,2',4',5'-hexachlorobiphenyl co-treated with PCB 180] results in increased expression of ZFP647 mRNA (PMID 25510870)
- [2,4,4'-trichlorobiphenyl co-treated with 2,5,2',5'-tetrachlorobiphenyl co-treated with 2,4,5,2',5'-pentachlorobiphenyl co-treated with 2,2',3',4,4',5-hexachlorobiphenyl co-treated with 2,4,5,2',4',5'-hexachlorobiphenyl co-treated with PCB 180] results in increased expression of ZFP7 mRNA (PMID 25510870)
- [2,4,4'-trichlorobiphenyl co-treated with 2,5,2',5'-tetrachlorobiphenyl co-treated with 2,4,5,2',5'-pentachlorobiphenyl co-treated with 2,2',3',4,4',5-hexachlorobiphenyl co-treated with 2,4,5,2',4',5'-hexachlorobiphenyl co-treated with PCB 180] results in increased expression of ZFP772 mRNA (PMID 25510870)
- [2,4,4'-trichlorobiphenyl co-treated with 2,5,2',5'-tetrachlorobiphenyl co-treated with 2,4,5,2',5'-pentachlorobiphenyl co-treated with 2,2',3',4,4',5-hexachlorobiphenyl co-treated with 2,4,5,2',4',5'-hexachlorobiphenyl co-treated with PCB 180] results in increased expression of ZFP868 mRNA (PMID 25510870)
- [2,4,4'-trichlorobiphenyl co-treated with 2,5,2',5'-tetrachlorobiphenyl co-treated with 2,4,5,2',5'-pentachlorobiphenyl co-treated with 2,2',3',4,4',5-hexachlorobiphenyl co-treated with 2,4,5,2',4',5'-hexachlorobiphenyl co-treated with PCB 180] results in increased expression of ZFP874B mRNA (PMID 25510870)
- [2,4,4'-trichlorobiphenyl co-treated with 2,5,2',5'-tetrachlorobiphenyl co-treated with 2,4,5,2',5'-pentachlorobiphenyl co-treated with 2,2',3',4,4',5-hexachlorobiphenyl co-treated with 2,4,5,2',4',5'-hexachlorobiphenyl co-treated with PCB 180] results in increased expression of ZFP933 mRNA (PMID 25510870)
- [2,4,4'-trichlorobiphenyl co-treated with 2,5,2',5'-tetrachlorobiphenyl co-treated with 2,4,5,2',5'-pentachlorobiphenyl co-treated with 2,2',3',4,4',5-hexachlorobiphenyl co-treated with 2,4,5,2',4',5'-hexachlorobiphenyl co-treated with PCB 180] results in increased expression of ZFP944 mRNA (PMID 25510870)
- [2,4,4'-trichlorobiphenyl co-treated with 2,5,2',5'-tetrachlorobiphenyl co-treated with 2,4,5,2',5'-pentachlorobiphenyl co-treated with 2,2',3',4,4',5-hexachlorobiphenyl co-treated with 2,4,5,2',4',5'-hexachlorobiphenyl co-treated with PCB 180] results in increased expression of ZIC4 mRNA (PMID 25510870)
- [2,4,4'-trichlorobiphenyl co-treated with 2,5,2',5'-tetrachlorobiphenyl co-treated with 2,4,5,2',5'-pentachlorobiphenyl co-treated with 2,2',3',4,4',5-hexachlorobiphenyl co-treated with 2,4,5,2',4',5'-hexachlorobiphenyl co-treated with PCB 180] results in decreased expression of ZKSCAN17 mRNA (PMID 25510870)
- [2,4,4'-trichlorobiphenyl co-treated with 2,5,2',5'-tetrachlorobiphenyl co-treated with 2,4,5,2',5'-pentachlorobiphenyl co-treated with 2,2',3',4,4',5-hexachlorobiphenyl co-treated with 2,4,5,2',4',5'-hexachlorobiphenyl co-treated with PCB 180] results in decreased expression of ZMYND15 mRNA (PMID 25510870)
- [2,4,4'-trichlorobiphenyl co-treated with 2,5,2',5'-tetrachlorobiphenyl co-treated with 2,4,5,2',5'-pentachlorobiphenyl co-treated with 2,2',3',4,4',5-hexachlorobiphenyl co-treated with 2,4,5,2',4',5'-hexachlorobiphenyl co-treated with PCB 180] results in decreased expression of ZNHIT6 mRNA (PMID 25510870)
- [2,4,4'-trichlorobiphenyl co-treated with 2,5,2',5'-tetrachlorobiphenyl co-treated with 2,4,5,2',5'-pentachlorobiphenyl co-treated with 2,2',3',4,4',5-hexachlorobiphenyl co-treated with 2,4,5,2',4',5'-hexachlorobiphenyl co-treated with PCB 180] results in increased expression of ZSCAN30 mRNA (PMID 25510870)
- [2,4,4'-trichlorobiphenyl co-treated with 2,5,2',5'-tetrachlorobiphenyl co-treated with 2,4,5,2',5'-pentachlorobiphenyl co-treated with 2,2',3',4,4',5-hexachlorobiphenyl co-treated with 2,4,5,2',4',5'-hexachlorobiphenyl co-treated with PCB 180] results in increased expression of ZSWIM6 mRNA (PMID 25510870)
- [2,4,4'-trichlorobiphenyl co-treated with 2,5,2',5'-tetrachlorobiphenyl co-treated with 2,4,5,2',5'-pentachlorobiphenyl co-treated with 2,2',3',4,4',5-hexachlorobiphenyl co-treated with 2,4,5,2',4',5'-hexachlorobiphenyl co-treated with PCB 180] results in increased expression of ZWILCH mRNA (PMID 25510870)

Effects on cell and tissue processes:
- 2,2',3',4,4',5-hexachlorobiphenyl inhibits the reaction [TNF protein results in increased apoptotic process], in 3T3-L1 Cells (PMID 29704545)
- Dopamine inhibits the reaction [[methylmercuric chloride co-treated with Dichlorodiphenyl Dichloroethylene co-treated with beta-hexachlorocyclohexane co-treated with Hexachlorobenzene co-treated with 2,2',3',4,4',5-hexachlorobiphenyl co-treated with 2,4,5,2',4',5'-hexachlorobiphenyl] results in increased cell death], in Cerebral Cortex, Neurons, Cells, Cultured (PMID 30075218)
- [methylmercuric chloride co-treated with Dichlorodiphenyl Dichloroethylene co-treated with beta-hexachlorocyclohexane co-treated with Hexachlorobenzene co-treated with 2,2',3',4,4',5-hexachlorobiphenyl co-treated with 2,4,5,2',4',5'-hexachlorobiphenyl] results in increased cell death, in Cerebral Cortex, Neurons, Cells, Cultured (PMID 30075218)
- 2,2',3',4,4',5-hexachlorobiphenyl inhibits the reaction [TNF protein results in decreased cell growth], in 3T3-L1 Cells (PMID 29704545)
- [2,4,4'-trichlorobiphenyl co-treated with 2,5,2',5'-tetrachlorobiphenyl co-treated with 2,4,5,2',5'-pentachlorobiphenyl co-treated with 2,2',3',4,4',5-hexachlorobiphenyl co-treated with 2,4,5,2',4',5'-hexachlorobiphenyl co-treated with PCB 180 co-treated with APP protein modified form] results in decreased long-term memory (PMID 26480858)
- 2,2',3',4,4',5-hexachlorobiphenyl inhibits the reaction [TNF protein results in increased necroptotic process], in 3T3-L1 Cells (PMID 29704545)
- 2,2',3',4,4',5-hexachlorobiphenyl inhibits the reaction [TNF protein results in decreased nucleus organization], in 3T3-L1 Cells (PMID 29704545)
- 2,2',3',4,4',5-hexachlorobiphenyl affects regulation of cell size, in Epididymis, Adipose Tissue, White, Adipocytes (PMID 29704545)
- 2,2',3',4,4',5-hexachlorobiphenyl affects regulation of cell size, in 3T3-L1 Cells (PMID 29704545)
